# Signal recognition particle receptor complex
Organism: Mus musculus
Complex Portal accession: CPX-4622
Also called: SRP receptor; SR-alpha-SR-beta complex; Signal recognition particle receptor complex; SR complex; SRPR complex; SRalpha-SRbeta complex
Assembly: Heterodimer

Mediates the co-translational targeting of membrane and secretory proteins. The signal recognition particle (SRP) binds to 9-12 large hydrophobic residues that constitute the signal sequences of nascent proteins as they emerge from the exit tunnel of the ribosome. The resulting targeting complex, composed of the SRP and the ribosome-nascent chain complex, then docks with the Signal recognition particle receptor. This interaction catalyzes the GTP-dependent transfer of the nascent chain from SRP to the protein translocation apparatus in the ER membrane. Following GTP hydrolysis, the complex dissociates.

Properties: Transmembrane complex, both subunits of which contain GTPase domains. The N-terminal part of Srpra is responsible for tethering Srpra to the ER membrane bound Srprb. The minimal binding domain of Srpra, termed SRX, binds to the P loop and the switch regions of Srprb-GTP and only binds to the GTP-bound form of the GTPase.

Gene Ontology: GTPase activity (GO:0003924); signal recognition particle binding (GO:0005047); SRP-dependent cotranslational protein targeting to membrane, signal sequence recognition (GO:0006617); membrane (GO:0016020); signal recognition particle receptor complex (GO:0005785)

Components:
1. GTP (CHEBI:15996), 1 copy
2. Srprb (Signal recognition particle receptor subunit beta, UniProt P47758), 1 copy
3. Srpra (Signal recognition particle receptor subunit alpha, UniProt Q9DBG7), 1 copy

PDB structures: 2fh5
Evidence: biological system reconstruction evidence by experimental evidence from mixed species used in manual assertion (ECO:0005543)
References: PMID 10859309